Reaction: diphosphate (MNXM11) + glycerol (MNXM89612) = H(+) (MNXM1) + glycerol 1-phosphate (MNXM727061) + phosphate (MNXM9)
Mass and charge balanced.
Compounds:
- diphosphate (MNXM11; chebi:33019), HO7P2, charge -3, SMILES [H]OP(=O)([O-])OP(=O)([O-])[O-]
- glycerol (MNXM89612; chebi:17754), C3H8O3, charge 0, SMILES OCC(O)CO
- H(+) (MNXM1; mnx:PROTON), H, charge 1, SMILES [H+]
- glycerol 1-phosphate (MNXM727061; chebi:231935), C3H7O6P, charge -2, SMILES O=P([O-])([O-])OCC(O)CO
- phosphate (MNXM9; chebi:43474), HO4P, charge -2, SMILES [H]OP(=O)([O-])[O-]

The same reaction in each source database:
- Rhea: glycerol + diphosphate = glycerol 1-phosphate + phosphate + H(+)

Names: diphosphate--glycerol phosphotransferase
EC numbers: 2.7.1.79 (diphosphate--glycerol phosphotransferase)
Source identifiers: Rhea 13689
MetaNetX MNXR165617
